Organism: Bos taurus (Bovine)

Sub-pathway: 5-aminolevulinate from glycine
Step 1 of 1: 5-aminolevulinate synthase, non-specific, mitochondrial, gene ALAS1, UniProt A6QLI6, EC 2.3.1.37
  succinyl-CoA + glycine + H(+) => 5-aminolevulinate + CO2 + CoA [RHEA:12921]
  Cofactors: pyridoxal 5'-phosphate
  Location: Mitochondrion inner membrane; Peripheral membrane protein
Step 1 of 1: 5-aminolevulinate synthase, erythroid-specific, mitochondrial, gene ALAS2, UniProt Q3ZC31, EC 2.3.1.37
  succinyl-CoA + glycine + H(+) => 5-aminolevulinate + CO2 + CoA [RHEA:12921]
  Cofactors: pyridoxal 5'-phosphate
  Location: Mitochondrion inner membrane; Peripheral membrane protein
  Function: Catalyzes the pyridoxal 5'-phosphate (PLP)-dependent condensation of succinyl-CoA and glycine to form aminolevulinic acid (ALA), with CoA and CO2 as by-products (By similarity). Contributes significantly to heme formation during erythropoiesis (By similarity).
  Evidence for the pathway: by similarity

Sub-pathway: coproporphyrinogen-III from 5-aminolevulinate
Step 1 of 4: Delta-aminolevulinic acid dehydratase, gene ALAD, UniProt Q58DK5, EC 4.2.1.24
  2 5-aminolevulinate = porphobilinogen + 2 H2O + H(+) [RHEA:24064]
  Cofactors: Zn(2+)
  Regulation: Can alternate between a fully active homooctamer and a low-activity homohexamer. A bound magnesium ion may promote the assembly of the fully active homooctamer. The magnesium-binding site is absent in the low-activity homohexamer. Inhibited by compounds that favor the hexameric state. Inhibited by divalent lead ions. The lead ions partially displace the zinc cofactor.
  Location: Cytoplasm, cytosol
  Function: Catalyzes an early step in the biosynthesis of tetrapyrroles. Binds two molecules of 5-aminolevulinate per subunit, each at a distinct site, and catalyzes their condensation to form porphobilinogen.
  Evidence for the pathway: by similarity
Step 2 of 4: Porphobilinogen deaminase, gene HMBS, UniProt Q2KIN5, EC 2.5.1.61
  4 porphobilinogen + H2O => hydroxymethylbilane + 4 NH4(+) [RHEA:13185]
  Cofactors: dipyrromethane
  Location: Cytoplasm, cytosol
  Evidence for the pathway: by similarity

Sub-pathway: protoporphyrin-IX from protoporphyrinogen-IX
Step 1 of 1: Protoporphyrinogen oxidase, gene PPOX, UniProt P56602, EC 1.3.3.4
  protoporphyrinogen IX + 3 O2 = protoporphyrin IX + 3 H2O2 [RHEA:25576] PMID:7607249
  Cofactors: FAD
  Location: Mitochondrion inner membrane; Peripheral membrane protein; Intermembrane side
  Evidence for the pathway: experimental (PMID:7607249)

Pathway: protoporphyrin-IX biosynthesis (porphyrin-containing compound metabolism) in Bos taurus (Bovine).
